A compound

[Properties]
  Formula: C17H17N5O2
  Exact mass: 323.1382
  Mol weight: 323.35

[Reactions]
  L-Tryptophan + L-Histidine <=> this compound (R12436, EC 6.3.2.-)
  this compound + Dimethylallyl diphosphate <=> Roquefortine D + Diphosphate (R12437, EC 2.5.1.-)
  this compound <=> Dehydrohistidyltryptophyldiketopiperazine (R12438, EC 1.-.-.-)

[Pathways]
  Staurosporine biosynthesis (map00404)
  Biosynthesis of secondary metabolites (map01110)

This compound is Histidyltryptophyldiketopiperazine.
KEGG compound C22162

[Cross-references]
  PubChem: 405226353
